procymidone
Danio rerio, Comparative Toxicogenomics Database, MeSH C035988

Interactions in context:
- procymidone inhibits the reaction [[6-fluorotestosterone co-treated with Norgestrel] binds to and results in increased activity of AR protein] (PMID 33049310)
- procymidone binds to and affects the activity of ESR2A protein (PMID 33049310)
- procymidone binds to and results in increased activity of ESR2B protein (PMID 33049310)
- procymidone binds to and results in increased activity of PPARG protein (PMID 33049310)
- procymidone binds to and affects the activity of THRB protein (PMID 33049310)
